Sodium Nitrite
Mus musculus, Comparative Toxicogenomics Database, MeSH D012977

Sodium Nitrite results in increased expression of protein:
- Ccnb1, Chek1, Hells, Il1rl1, Mcm3, Rad51ap1, Stmn1 (PMID 20025956)

Sodium Nitrite results in increased activity of protein:
- Cat (PMID 31476334)

Sodium Nitrite results in increased expression of protein modified form:
- H2ax (PMID 31476334)

Interactions in context:
- [Fructose co-treated with Sodium Nitrite] results in increased expression of IL17A protein (PMID 39519554)

Effects on cell and tissue processes:
- Sodium Nitrite results in decreased blastocyst formation, in Blastocyst (PMID 31476334)
- Sodium Nitrite results in decreased cellular metabolic process, in 3T3 Cells (PMID 32671443)
- Sodium Nitrite affects egg coat formation, in Oocytes (PMID 31476334)
- Sodium Nitrite results in decreased embryonic cleavage, in Zygote (PMID 31476334)
- Sodium Nitrite results in decreased energy homeostasis, in Oocytes (PMID 31476334)
- [Sodium Nitrite results in decreased energy homeostasis] which results in decreased abundance of Adenosine Triphosphate, in Oocytes (PMID 31476334)
- Sodium Nitrite results in increased histone H3-K4 dimethylation, in Oocytes (PMID 31476334)
- Sodium Nitrite results in decreased homeostasis of number of cells, in Oocytes (PMID 31476334)
- Sodium Nitrite affects intracellular distribution of mitochondria, in Oocytes (PMID 31476334)
- [Sodium Nitrite affects the susceptibility to thiotaurine] inhibits the reaction [Cyanides results in increased negative regulation of cytochrome-c oxidase activity], in Brain, Mitochondria (PMID 21751223)
- Sodium Nitrite promotes the reaction [Thiosulfates inhibits the reaction [Cyanides results in increased negative regulation of cytochrome-c oxidase activity]], in Brain, Mitochondria (PMID 21751223)
- Sodium Nitrite results in increased negative regulation of fertilization, in Oocytes (PMID 31476334)
- Sodium Nitrite results in increased negative regulation of multicellular organism growth, in Body Regions (PMID 31476334)
- Sodium Nitrite results in increased negative regulation of oocyte maturation, in Oocytes (PMID 31476334)
- Sodium Nitrite results in increased negative regulation of organ growth, in Ovary (PMID 31476334)
- Sodium Nitrite results in increased negative regulation of organ growth, in Heart (PMID 31476334)
- Sodium Nitrite results in decreased polar body extrusion after meiotic divisions, in Oocytes (PMID 31476334)
- Sodium Nitrite results in increased positive regulation of apoptotic process, in Oocytes (PMID 31476334)
- Sodium Nitrite results in increased positive regulation of organ growth, in Liver (PMID 31476334)
- Sodium Nitrite results in increased positive regulation of reactive oxygen species biosynthetic process, in Oocytes (PMID 31476334)
- Sodium Nitrite results in decreased regulation of attachment of spindle microtubules to kinetochore, in Oocytes (PMID 31476334)
- Sodium Nitrite affects spindle assembly involved in female meiosis II, in Oocytes (PMID 31476334)
- 1H-(1,2,4)oxadiazolo(4,3-a)quinoxalin-1-one inhibits the reaction [Sodium Nitrite inhibits the reaction [Norepinephrine results in decreased vasodilation]], in Kidney, Arteries (PMID 25841777)
- Sodium Nitrite inhibits the reaction [Norepinephrine results in decreased vasodilation], in Kidney, Arteries (PMID 25841777)
